Predicted human protein complexes, hu.MAP 2.0, confidence level 5 of 5 (1 is the highest)

Complex 06468: PPP4R3B, PPP4R2, PPP4C
Complex 06471: EPB41L1, DDAH2, DDAH1, GMDS, PTPA, AACS
Complex 06473: NOPCHAP1, BLTP3B, DNAJB6, CT55
Complex 06480: POLE3, POLE4, POLE2, NFYA, POLE
Complex 06483: SOST, SCG5, CSH2, GH1
Complex 06484: RNASET2, MAN2B1, GBA1
Complex 06485: SLC7A6OS, TSSC4
Complex 06486: LSM14A, TUT4
Complex 06487: ARNT2, TRAF4, SIM1, SIM2
Complex 06495: CYSTM1, MFSD4A
Complex 06499: PPP1R16B, ZNF627, ZNF564
Complex 06503: KIAA0753, TBC1D31, CCDC138, SSX2IP, CEP131, CCDC14, CCDC77, CCDC18, CEP20, CSPP1, C2CD3, CEP72, N4BP3, WDR90, PIBF1, OFD1, MIB1, KIF7
Complex 06505: PPP1R16A, FAM131B, PIP5K1A, PIP5K1C, RABGGTB, RAP2A, PGBD5, NCOA1, UBE2Z, BORA, PALM, PIPSL
Complex 06510: PRRC2B, EIF3CL, EIF3G, EIF3B, EIF3M, EIF3F, EIF3H, EIF3I, EIF3E, EIF3D, EIF3J, JOSD1, EIF3C, EIF3K, EIF3A, EIF3L, NPM3
Complex 06511: ZNF672, ANP32B, REPIN1, POTEB2, ANP32E, TRIM23, ANP32A, ZC3H3, WDR55, NME8, SET
Complex 06514: ZFP37, RRP7A, WDR46, NOL6
Complex 06517: PPHLN1, TTC14, SRSF1, SLTM
Complex 06521: CASKIN1, ZFP36L2, HIF1AN, NOTCH3, ANKFY1, RNASEL, OTUD7B, UBE3A, ASB8, FBF1, RIPK4
Complex 06524: ZNF491, VASH1, CST5, CA6
Complex 06527: ATAD3C, ASPM, DKK3
Complex 06529: ZNF318, SIRT6, GFPT1, ACADM, GFPT2
Complex 06530: KIF5C, KIF5A, KIF5B, SYNE4, KLC3, KLC1, KLC4, KLC2, MYCL
Complex 06531: ZNF521, ZNF423, RSC1A1, ZG16B
Complex 06534: FAM117A, GPATCH2, KLHL11, PRXL2C, PKD2L2, CEP15, IL12A, ICA1L, FAM3D, CEP89, PICK1, ICA1, PKD2, F11R, JAM3
Complex 06535: ATP1B4, ATP1A4
Complex 06536: MMACHC, GMPPB, GMPPA, DHODH
Complex 06537: SLC33A1, CEPT1, MACO1, LMAN1, LRP12, ST7
Complex 06539: SLC30A7, TP53I13, TIMM29, CHRNA9
Complex 06541: LCLAT1, FRMD3
Complex 06542: SFSWAP, U2SURP, RBM17, RBM10, CHERP, RBM5, ZRSR2P1
Complex 06543: TMEM184A, ALDH4A1, LONRF1, IBA57, ISCU, GPT
Complex 06544: ZBTB24, IPO4, RPS8
Complex 06547: PCDHB15, ENY2
Complex 06548: ALKBH6, NHERF1, CTBP2, RNPEP, PPA1
Complex 06549: DIAPH3, ESPNL, EPHA1, USP34, SMG9
Complex 06550: DCUN1D5, KANK4, HABP4, TLN2, RGCC
Complex 06551: ANP32B, RPLP0, RBM4B, NOP10, TUBA8
Complex 06555: FAM241A, EDEM1, SGCD, ZACN
Complex 06557: ACOT13, STX16, VPS45, SSBP1, HDDC3, RBSN
Complex 06562: ARFIP2, TRIP13, FANCD2, ATXN10, HEATR3, TNPO3, VSIG2, TFB2M, SAAL1, THADA, PUSL1, IPO11, TNPO2, TNPO1, CIP2A, XPO4, XPO7, XPO6, MTG1, XPO5